Astrocytic SHH signaling pathway regulates BBB integrity after ICH
Astrocytic Sonic Hedgehog Alleviates Intracerebral Hemorrhagic Brain Injury via Modulation of Blood-Brain Barrier Integrity. Gebeili Xing, et al. Front Cell Neurosci. 2020;14:575690. PMC7747855, F7

Astrocytic SHH signaling pathway regulates BBB integrity after ICH. SHH secreted by astrocytes binds to its receptor Ptch-1 in endothelial cells (ECs), leading to the activation of SMO and its downstream transcription factor Gli-1. Activated Gli-1 upregulates TJs and enhances BBB integrity. Upon the binding of SMO to CYC, this pathway is repressed, resulting in decreased TJs expressions and exacerbated BBB permeability.

Automatic matches of the figure's words to Homo sapiens gene names (unchecked): SHH, SMO, GLI1
